Pathway: ectoine biosynthesis
Organism: Mycobacterium sp. (strain KMS)

Class: Amine and polyamine biosynthesis

Sub-pathway: L-ectoine from L-aspartate 4-semialdehyde
Step 3 of 3: L-ectoine synthase, gene ectC (Mkms_4258), UniProt A1UKU2, EC 4.2.1.108
  (2S)-4-acetamido-2-aminobutanoate = L-ectoine + H2O [RHEA:17281]
  Evidence for the pathway: by sequence model
